trace amine associated receptor
KEGG ortholog K05051
Symbol: TAAR

## Pathways
Neuroactive ligand-receptor interaction (map04080)

## Functional classification
KEGG Orthology (KO) > Brite Hierarchies > Protein families: signaling and cellular processes > G protein-coupled receptors
G protein-coupled receptors > Rhodopsin family > Biogenic amine > Trace amine

## Genes in model organisms
Homo sapiens (human): TAAR9, TAAR1, TAAR6, TAAR8, TAAR5, TAAR2
Mus musculus (house mouse): Taar1, Taar2, Taar4, Taar7b, Taar5, Taar6, Taar7a, Taar8a, Taar7e, Taar8b, Taar7d, Taar7f, Taar3, Taar8c, Taar9
Rattus norvegicus (rat): Taar1, Taar2, Taar4, Taar5, Taar6, Taar7a, Taar7b, Taar7h, Taar7g, Taar7e, Taar7d, Taar8a, Taar8c, Taar8b, Taar9, Taar3, Taar7c
Danio rerio (zebrafish): taar20b, taar20h, taar20c, taar20c1, taar20o, 100002481, taar19p, taar19o, taar19m, si:ch211-139n6.11, taar14a, taar14i, taar10, taar15, taar13c, taar13d, taar13b, taar13e, taar14j, taar12i, taar14h, taar12e, taar12c, taar13a, taar14l, taar12b, taar12a, taar19e, 100149223, taar20t, taar19d, taar20x, taar12m, taar20r, taar20i, taar20u, taar19k, taar20j, taar18g, 100331742, taar19b, 100535889, 101885329, taar20l, taar16f, 108179083, si:dkey-246e3.4, 108191508, taar16g, 110437881, 110440059, zgc:153137, taar14b, taar10a, taar10c, taar10d, taar10b, taar11, taar1b, taar12f, taar12g, taar12h, taar12j, taar14d, taar14g, taar14f, taar14e

## Cross-references
GO: 0001594

## References
Borowsky B et al. Trace amines: identification of a family of mammalian G protein-coupled receptors. Proc Natl Acad Sci U S A 98:8966-71 (2001) doi:10.1073/pnas.151105198
